# Phosphoribosylformylglycinamidine synthase (purL, PA3763); also called FGAM synthase, FGAMS, Formylglycinamide ribotide amidotransferase, FGARAT, Formylglycinamide ribotide synthetase

Organism: Pseudomonas aeruginosa PAO1
Location: Cytoplasm
General function: Involved in catalytic activity
Specific function: ATP + N(2)-formyl-N(1)-(5-phospho-D- ribosyl)glycinamide + L-glutamine + H(2)O = ADP + phosphate + 2- (formamido)-N(1)-(5-phospho-D-ribosyl)acetamidine + L-glutamate

## Gene Ontology
Function: carbon-nitrogen ligase activity, with glutamine as amido-N-donor; catalytic activity; ligase activity; ligase activity, forming carbon-nitrogen bonds; phosphoribosylformylglycinamidine synthase activity
Process: 'de novo' IMP biosynthetic process; cellular nitrogen compound metabolic process; IMP biosynthetic process; metabolic process; nitrogen compound metabolic process; nucleobase, nucleoside and nucleotide metabolic process; nucleobase, nucleoside, nucleotide and nucleic acid metabolic process; nucleoside phosphate metabolic process; nucleotide metabolic process; purine nucleoside monophosphate biosynthetic process; purine nucleotide biosynthetic process; purine nucleotide metabolic process; purine ribonucleoside monophosphate biosynthetic process